Wwtr1 (MGI:MGI:1917649)
Organism: Mus musculus
Type: Gene Ontology causal activity model

Annotated activities:
- Wwtr1 acts causally upstream of or within multicellular organism growth [mutant phenotype: PMID 17636028]
- Wwtr1 acts causally upstream of or within regulation of canonical Wnt signaling pathway (occurs in pretubular aggregate) [genetic interaction: PMID 23974041]
- Wwtr1 acts causally upstream of or within cilium assembly (occurs in collecting duct) [mutant phenotype: PMID 17251353]
- Wwtr1 acts causally upstream of or within positive regulation of transcription by RNA polymerase II [genetic interaction: PMID 16300735]
- Wwtr1 acts causally upstream of or within negative regulation of transcription by RNA polymerase II [genetic interaction: PMID 16099986]
- Wwtr1 acts causally upstream of or within kidney morphogenesis [mutant phenotype: PMID 17636028]
- Wwtr1 acts causally upstream of or within positive regulation of transcription by RNA polymerase II (input Sftpc) [genetic interaction: PMID 14970209]
- Wwtr1 acts causally upstream of or within osteoblast differentiation (results in acquisition of features of osteoblast) [genetic interaction: PMID 16099986]
- Wwtr1 acts causally upstream of or within protein ubiquitination [direct assay: PMID 17636028]
- Wwtr1 acts causally upstream of or within SCF-dependent proteasomal ubiquitin-dependent protein catabolic process [mutant phenotype: PMID 17636028]
- Wwtr1 acts causally upstream of or within mesenchymal cell differentiation [mutant phenotype: PMID 17636028]
- Wwtr1 acts causally upstream of or within regulation of DNA-templated transcription (input Sftpc) [direct assay: PMID 14970209]
- Wwtr1 acts causally upstream of or within negative regulation of fat cell differentiation [genetic interaction: PMID 16099986]
- Wwtr1 acts causally upstream of or within regulation of metanephric nephron tubule epithelial cell differentiation [genetic interaction: PMID 23974041]
- Wwtr1 acts causally upstream of or within glomerulus development (results in development of urinary system) [mutant phenotype: PMID 18172001]
- Wwtr1 has protein binding; input Pax3 [physical interaction: PMID 16300735]
- Wwtr1 has protein binding; input Ywhab [physical interaction: PMID 16099986]
- Wwtr1 has protein binding; input Pparg [physical interaction: PMID 16099986]
- Wwtr1 has protein binding [physical interaction: PMID 11118213]
- Wwtr1 has protein binding; input Btrc [physical interaction: PMID 17636028]
- Wwtr1 has protein binding; input Nkx2-1 [physical interaction: PMID 14970209]
- Wwtr1 has transcription corepressor activity [genetic interaction: PMID 16099986]
Other statements:
- Wwtr1 (located in cytoplasm) [direct assay: PMID 16099986]
- Wwtr1 (located in nucleus (part of thyroid gland follicle)) [direct assay: PMID 19010321]
- Wwtr1 (located in nucleus (part of thyroid gland)) [direct assay: PMID 19010321]
- Wwtr1 (located in nucleus) [direct assay: PMID 11118213]
- Wwtr1 (part of transcription regulator complex) [direct assay: PMID 14970209]